RHEA:17929: ceramide kinase

Enzyme classification: EC 2.7.1.138, ceramide kinase
Equation: an N-acylsphing-4-enine + ATP = an N-acylsphing-4-enine 1-phosphate + ADP + H(+)
Left side:
- an N-acylsphing-4-enine [N-acylsphingosine]: CHEBI:52639; formula C19H36NO3R, charge 0; SMILES [1*]C(=O)N[C@@H](CO)[C@H](O)/C=C/CCCCCCCCCCCCC
- ATP [ATP(4−)]: CHEBI:30616; formula C10H12N5O13P3, charge -4; SMILES Nc1ncnc2c1ncn2[C@@H]1O[C@H](COP(=O)([O-])OP(=O)([O-])OP(=O)([O-])[O-])[C@@H](O)[C@H]1O
Right side:
- an N-acylsphing-4-enine 1-phosphate [N-acylsphingosine 1-phosphate(2−)]: CHEBI:57674; formula C19H35NO6PR, charge -2; SMILES *C(=O)N[C@@H](COP(=O)([O-])[O-])[C@H](O)/C=C/CCCCCCCCCCCCC
- ADP [ADP(3−)]: CHEBI:456216; formula C10H12N5O10P2, charge -3; SMILES Nc1ncnc2c1ncn2[C@@H]1O[C@H](COP(=O)([O-])OP(=O)([O-])[O-])[C@@H](O)[C@H]1O
- H(+) [hydron]: CHEBI:15378; formula H, charge 1; SMILES [H+]
Reaction SMILES (left to right): [1*]C(=O)N[C@@H](CO)[C@H](O)/C=C/CCCCCCCCCCCCC.NC1=NC=NC2=C1N=CN2[C@@H]1O[C@H](COP(=O)([O-])OP(=O)([O-])OP(=O)([O-])[O-])[C@@H](O)[C@H]1O>>*C(=O)N[C@@H](COP(=O)([O-])[O-])[C@H](O)/C=C/CCCCCCCCCCCCC.NC1=NC=NC2=C1N=CN2[C@@H]1O[C@H](COP(=O)([O-])OP(=O)([O-])[O-])[C@@H](O)[C@H]1O.[H+]
Status: approved, chemically balanced.
Gene Ontology function: GO:0001729 ceramide kinase activity
Cross-references: MetaCyc CERAMIDE-KINASE-RXN; KEGG R01495
Specific form of: an N-acyl-sphingoid base + ATP = an N-acylsphingoid base 1-phosphate + ADP + H(+) (RHEA:81587)
General form of 3 reaction(s):
- N-(hexanoyl)sphing-4-enine + ATP = N-hexanoylsphing-4-enine 1-phosphate + ADP + H(+) (RHEA:43312)
- N-hexadecanoylsphing-4-enine + ATP = N-(hexadecanoyl)-sphing-4-enine-1-phosphate + ADP + H(+) (RHEA:46340)
- N-(acetyl)-sphing-4-enine + ATP = N-(acetyl)-sphing-4-enine-1-phosphate + ADP + H(+) (RHEA:47904)

Enzymes curated in Swiss-Prot (10 proteins, 8 organisms):
- Arabidopsis thaliana (Mouse-ear cress): CERK, Ceramide kinase (Q6USK2; experimental; PMID:14563678)
- Homo sapiens (Human): AGK, Acylglycerol kinase, mitochondrial (Q53H12; physiological direction left-to-right; by similarity); CERK, Ceramide kinase (Q8TCT0; physiological direction left-to-right; experimental; PMID:11956206, PMID:16269826, PMID:19168031)
- Mus musculus (Mouse): Cerk, Ceramide kinase (Q8K4Q7; physiological direction left-to-right; experimental; PMID:16269826); Agk, Acylglycerol kinase, mitochondrial (Q9ESW4; physiological direction left-to-right; experimental; PMID:15252046)
- Oryza sativa subsp. japonica (Rice): CERK, Ceramide kinase (C0LT23; experimental; PMID:21483860)
- Caenorhabditis elegans: cerk-1, Ceramide kinase 1 (Q9TZI1; physiological direction left-to-right; by similarity)
- Danio rerio (Zebrafish) (Brachydanio rerio): agk, Acylglycerol kinase, mitochondrial (Q7ZW00; physiological direction left-to-right; by similarity)
- Pongo abelii (Sumatran orangutan) (Pongo pygmaeus abelii): AGK, Acylglycerol kinase, mitochondrial (Q5RED7; physiological direction left-to-right; by similarity)
- Xenopus laevis (African clawed frog): agk, Acylglycerol kinase, mitochondrial (Q7ZYJ3; physiological direction left-to-right; by similarity)

Literature: PMID:2547795, PMID:14563678, PMID:21483860, PMID:16269826, PMID:19168031, PMID:15252046
